plerixafor
Rattus norvegicus, Comparative Toxicogenomics Database, MeSH C088327

Interactions in context:
- plerixafor inhibits the reaction [naringin results in increased phosphorylation of AKT1 protein] (PMID 29510123)

Effects on cell and tissue processes:
- plerixafor inhibits the reaction [naringin results in increased tube formation], in Endothelial Progenitor Cells, Cells, Cultured (PMID 29510123)
